Organism: Nostoc sp. (strain PCC 7120 / SAG 25.82 / UTEX 2576)

Sub-pathway: lipid IV(A) from (3R)-3-hydroxytetradecanoyl-[acyl-carrier-protein] and UDP-N-acetyl-alpha-D-glucosamine
Step 2 of 6: UDP-3-O-acyl-N-acetylglucosamine deacetylase, gene lpxC (alr2270), UniProt Q8YUR5, EC 3.5.1.108
  a UDP-3-O-[(3R)-3-hydroxyacyl]-N-acetyl-alpha-D-glucosamine + H2O = a UDP-3-O-[(3R)-3-hydroxyacyl]-alpha-D-glucosamine + acetate [RHEA:67816]
  Cofactors: Zn(2+)
  Function: Catalyzes the hydrolysis of UDP-3-O-myristoyl-N-acetylglucosamine to form UDP-3-O-myristoylglucosamine and acetate, the committed step in lipid A biosynthesis.
  Evidence for the pathway: by sequence model

Pathway: lipid IV(A) biosynthesis (glycolipid biosynthesis) in Nostoc sp. (strain PCC 7120 / SAG 25.82 / UTEX 2576).
